A biochemical reaction

Equation
Chloroacetyl chloride + Glutathione <=> S-(2-Chloroacetyl)glutathione + Hydrochloric acid

Compounds
  Glutathione (C00051, C10H17N3O6S)
  Hydrochloric acid (C01327, HCl)
  Chloroacetyl chloride (C14859, C2H2Cl2O)
  S-(2-Chloroacetyl)glutathione (C14864, C12H18ClN3O7S)

Substrate-product pairs
  Glutathione / S-(2-Chloroacetyl)glutathione (RC00004)
  Chloroacetyl chloride / S-(2-Chloroacetyl)glutathione (RC02943)

Pathways
  Metabolism of xenobiotics by cytochrome P450 (map00980)

The reaction described above: chloroacetyl-chloride:glutathione S-chloroacetyltransferase
KEGG reaction R07093

Enzymes
  glutathione transferase (EC 2.5.1.18)

Orthologs
  glutathione S-transferase (GST, gst, K00799): human GSTO2, GSTA5, GSTT4, GSTA1, GSTA2, GSTA3, GSTA4, GSTM1, GSTM2, GSTM3, GSTM4, GSTM5, GSTP1, GSTT1, GSTT2, MGST1, MGST2, MGST3, GSTT2B, GSTO1; budding yeast GTT1, URE2; Arabidopsis GSTF7, GSTF6, GSTF5, GSTF4, GSTU18, ERD9, GSTU24, GSTU25, GSTU26, GSTU13, GSTU14, GSTF14, GSTU28, GSTU15, GSTU16, AT1G65820, GSTU12, GSTU11, GSTU10, GSTU23, GSTU22, GSTU21, GSTU20, GSTU19, GSTF3, GSTU7, GSTU6, GSTU5, GSTU4, GSTU3, GSTU2, GSTU1, GSTF9, GSTF10, GSTF8, GSTF11, GSTU8, GSTU27, GSTL2, ATGSTF13, GSTF2, GSTL1, GSTL3, GSTF12, GSTT1, GSTT3, GSTT2, GSTU9; E. coli gstB, gstA, yfcF
  prostaglandin-H2 D-isomerase / glutathione transferase (HPGDS, K04097): human HPGDS
  glutathione S-transferase kappa 1 (GSTK1, K13299): human GSTK1
  glutathione S-transferase P (GSTP, K23790): human GSTP1
